A compound

[Properties]
Formula: C16H26N2O15P2
Exact mass: 548.0808
Mol weight: 548.33

[Reactions]
this compound + NAD+ <=> dTDP-4-oxo-6-deoxy-D-allose + NADH + H+ (R06438, EC 1.1.1.364)
5-O-beta-D-Mycaminosyltylonolide + this compound <=> Demethyllactenocin + dTDP (R06451, EC 2.4.1.317)
this compound + NADP+ <=> dTDP-4-oxo-6-deoxy-D-allose + NADPH + H+ (R10573, EC 1.1.1.364)
this compound + Mycinamicin VII <=> Mycinamicin VI + dTDP (R10874, EC 2.4.1.-)

[Pathways]
Biosynthesis of 12-, 14- and 16-membered macrolides (map00522)
Polyketide sugar unit biosynthesis (map00523)
Metabolic pathways (map01100)
Biosynthesis of secondary metabolites (map01110)
Biosynthesis of nucleotide sugars (map01250)

[Modules]
dTDP-6-deoxy-D-allose biosynthesis (M00794)

[Classification]
Nucleotide sugars [br08020.html] > Monosaccharides vs nucleotides

Name of this compound: dTDP-6-deoxy-D-allose
KEGG compound C11912
Also called: dTDP-6-deoxy-alpha-D-allose

[Cross-references]
PubChem: 14074
ChEBI: 29726
NIKKAJI: J2.777.756B
